BTC (HGNC:1121)
GO-CAM causal activity model. Organism: Homo sapiens.

Activities:
1. activity of BTC [direct assay: PMID 9168114]
   is causally upstream of or within ERBB4-ERBB4 signaling pathway [direct assay: PMID 9168114]

2. receptor ligand activity, enabled by BTC [direct assay: PMID 9168114]
Other statements:
- BTC
- BTC (located in extracellular region) [direct assay: PMID 12399441]
- extracellular region
- receptor ligand activity

Gene products: BTC